# low density lipoprotein receptor-related protein 5/6
KEGG ortholog K03068
Symbol: LRP5_6

Pathways
- mTOR signaling pathway (map04150)
- Wnt signaling pathway (map04310)
- Cadherin signaling (map04519)
- Parathyroid hormone synthesis, secretion and action (map04928)
- Alzheimer disease (map05010)
- Pathways of neurodegeneration - multiple diseases (map05022)
- Pathways in cancer (map05200)
- Breast cancer (map05224)
- Hepatocellular carcinoma (map05225)
- Gastric cancer (map05226)

Diseases
- Breast cancer (H00031)
- Osteopetrosis (H00436)
- Worth type autosomal dominant osteosclerosis (H00450)
- Osteoporosis-pseudoglioma syndrome (H00451)
- Polycystic liver disease (H00545)
- Familial exudative vitreoretinopathy (H00589)
- Tooth agenesis (H00625)
- Osteoporosis (H01593)
- Coronary artery disease (H01742)
- Hyperostosis corticalis generalisata (H01774)
- Atherosclerosis (H02505)

Functional classification
- KEGG Orthology (KO) > Brite Hierarchies > Protein families: genetic information processing > Membrane trafficking
- Membrane trafficking > Endocytosis > Clathrin-mediated endocytosis > Low-density lipoprotein receptor (LDLR) family proteins

Genes in model organisms
- Homo sapiens (human): LRP6, LRP5
- Mus musculus (house mouse): Lrp5, Lrp6
- Drosophila melanogaster (fruit fly): arr
- Rattus norvegicus (rat): Lrp5, Lrp6
- Danio rerio (zebrafish): lrp6, lrp5

Cross-references
- GO: 0042813

References
- Li X et al. Sclerostin binds to LRP5/6 and antagonizes canonical Wnt signaling. J Biol Chem 280:19883-7 (2005) doi:10.1074/jbc.M413274200
- Dong Y et al. Molecular cloning and characterization of LR3, a novel LDL receptor family protein with mitogenic activity. Biochem Biophys Res Commun 251:784-90 (1998) PMID:9790987
- Brown SD et al. Isolation and characterization of LRP6, a novel member of the low density lipoprotein receptor gene family. Biochem Biophys Res Commun 248:879-88 (1998) PMID:9704021
